Purine and Pyrimidine Biosynthesis in an organism that the file does not name
Subsystem of OptFlux repository model Nmb_iTM560, a genome-scale metabolic model of an organism that the file does not name. It holds 21 reactions and 20 genes.
The model file names no subsystems; reactions are grouped by the subsystem or pathway that their identifiers have in BiGG, VMH, KEGG or MetaCyc, so a group may be only a fragment of its pathway.

- L-Aspartate + GTP C10H12N5O14P3 + IMP C10H11N4O8P → N6-(1,2-Dicarboxyethyl)-AMP + GDP C10H12N5O11P2 + 2 H+ + Phosphate in the cytosol. Adenylosuccinate synthase (EC 6.3.4.4), encoded by NMB0815.
- N6-(1,2-Dicarboxyethyl)-AMP ⇌ AMP C10H12N5O7P + Fumarate in the cytosol. Adenylsuccinate lyase (EC 4.3.2.2), encoded by NMB0284.
- (S)-2-[5-Amino-1-(5-phospho-D-ribosyl)imidazole-4-carboxamido]succinate ⇌ 5-Amino-1-(5-Phospho-D-ribosyl)imidazole-4-carboxamide + Fumarate in the cytosol. Adenylosuccinate lyase (EC 4.3.2.2), encoded by NMB0284.
- 10-Formyltetrahydrofolate + 5-Amino-1-(5-Phospho-D-ribosyl)imidazole-4-carboxamide → 5-Formamido-1-(5-phospho-D-ribosyl)imidazole-4-carboxamide + 5,6,7,8-Tetrahydrofolate in the cytosol. Phosphoribosylaminoimidazolecarboxamide formyltransferase (EC 2.1.2.3), encoded by NMB0983.
- H2O + IMP C10H11N4O8P ⇌ 5-Formamido-1-(5-phospho-D-ribosyl)imidazole-4-carboxamide in the cytosol. IMP cyclohydrolase (EC 2.1.2.3, 3.5.4.10), encoded by NMB0983.
- 5-amino-1-(5-phospho-D-ribosyl)imidazole-4-carboxylate ⇌ 5-phosphoribosyl-5-carboxyaminoimidazole in the cytosol. Phosphoribosylaminoimidazole carboxylase (mutase rxn) (EC 5.4.99.18), encoded by NMB1439.
- L-Aspartate + Carbamoyl phosphate → N-Carbamoyl-L-aspartate + H+ + Phosphate in the cytosol. Aspartate carbamoyltransferase (EC 2.1.3.2), encoded by NMB0107 and NMB0106.
- dhor_S + H2O ⇌ N-Carbamoyl-L-aspartate + H+ in the cytosol. Dihydroorotase (EC 3.5.2.3), encoded by NMB0682.
- ATP C10H12N5O13P3 + L-Glutamine + H2O + UTP C9H11N2O15P3 → ADP C10H12N5O10P2 + CTP C9H12N3O14P3 + L-Glutamate + 2 H+ + Phosphate in the cytosol. CTP synthase (glutamine) (EC 6.3.4.2), encoded by NMB1554.
- dhor_S + Ubiquinone-8 + 1e-07 FAD + 1e-07 FMN C17H19N4O9P → Orotate C5H3N2O4 + Ubiquinol-8 in the cytosol. Dihydoorotic acid dehydrogenase (quinone8), encoded by NMB0221.
- Orotidine 5'-phosphate + Diphosphate ⇌ Orotate C5H3N2O4 + 5-Phospho-alpha-D-ribose 1-diphosphate in the cytosol. Orotate phosphoribosyltransferase (EC 2.4.2.10), encoded by NMB1874.
- L-Glutamine + H2O + 5-Phospho-alpha-D-ribose 1-diphosphate → L-Glutamate + Diphosphate + 5-Phospho-beta-D-ribosylamine in the cytosol. Glutamine phosphoribosyldiphosphate amidotransferase (EC 2.4.2.14), encoded by NMB0690.
- ATP C10H12N5O13P3 + Glycine + 5-Phospho-beta-D-ribosylamine ⇌ ADP C10H12N5O10P2 + N1-(5-Phospho-D-ribosyl)glycinamide + H+ + Phosphate in the cytosol. Phosphoribosylglycinamide synthase (EC 6.3.4.13), encoded by NMB2151.
- ATP C10H12N5O13P3 + Formate + N1-(5-Phospho-D-ribosyl)glycinamide → ADP C10H12N5O10P2 + N2-Formyl-N1-(5-phospho-D-ribosyl)glycinamide + H+ + Phosphate in the cytosol. GAR transformylase-T (EC 2.1.2, 2.1.2.-), encoded by NMB1566.
- ATP C10H12N5O13P3 + N2-Formyl-N1-(5-phospho-D-ribosyl)glycinamide + L-Glutamine + H2O → ADP C10H12N5O10P2 + 2-(Formamido)-N1-(5-phospho-D-ribosyl)acetamidine + L-Glutamate + H+ + Phosphate in the cytosol. Phosphoribosylformylglycinamidine synthase (EC 6.3.5.3), encoded by NMB1996.
- ATP C10H12N5O13P3 + 2-(Formamido)-N1-(5-phospho-D-ribosyl)acetamidine → ADP C10H12N5O10P2 + 5-amino-1-(5-phospho-D-ribosyl)imidazole + 2 H+ + Phosphate in the cytosol. Phosphoribosylaminoimidazole synthase (EC 6.3.3.1), encoded by NMB1252.
- 5-amino-1-(5-phospho-D-ribosyl)imidazole + ATP C10H12N5O13P3 + Bicarbonate → 5-phosphoribosyl-5-carboxyaminoimidazole + ADP C10H12N5O10P2 + H+ + Phosphate in the cytosol. Phosphoribosylaminoimidazole carboxylase (EC 6.3.4.18), encoded by NMB1019.
- H2O + IMP C10H11N4O8P + NAD+ → H+ + NADH + Xanthosine 5'-phosphate in the cytosol. IMP dehydrogenase (EC 1.1.1.205), encoded by NMB1201.
- ATP C10H12N5O13P3 + L-Glutamine + H2O + Xanthosine 5'-phosphate → AMP C10H12N5O7P + L-Glutamate + GMP C10H12N5O8P + 2 H+ + Diphosphate in the cytosol. GMP synthase (EC 6.3.5.2), encoded by NMB1920.
- H+ + Orotidine 5'-phosphate → CO2 + UMP C9H11N2O9P in the cytosol. Orotidine-5'-phosphate decarboxylase (EC 4.1.1.23), encoded by NMB0824.
- 5-amino-1-(5-phospho-D-ribosyl)imidazole-4-carboxylate + L-Aspartate + ATP C10H12N5O13P3 → (S)-2-[5-Amino-1-(5-phospho-D-ribosyl)imidazole-4-carboxamido]succinate + ADP C10H12N5O10P2 + H+ + Phosphate in the cytosol. Phosphoribosylaminoimidazolesuccinocarboxamide synthase (EC 6.3.2.6), encoded by NMB0757.